Relations of Homo sapiens ENTREP2 in Comparative Toxicogenomics Database, through Pathway Commons

ENTREP2 is affected by 4,4'-sulfonyldiphenol [PMID 31601247]; Arsenic [PMID 25304211]; Resveratrol [PMID 23557933]; aflatoxin B1 [PMID 30157460]; benzo[a]pyrene [PMID 27901495]; bisphenol A [PMID 27685785, 31601247]; carbamazepine [PMID 25979313]; fulvestrant [PMID 31601247]; pentanal [PMID 26079696]; silicon dioxide [PMID 25895662]; sodium arsenite [PMID 28589171]; sunitinib [PMID 31533062]; trichostatin A [PMID 24935251]; valproic acid [PMID 25979313, 29154799].